(1R,2R,4S)-Limonene-1,2-diol (cpd20342) in ModelSEED biochemistry

formula C10H18O2, charge 0, mass 170.0; SMILES C=C(C)[C@H]1CC[C@@](C)(O)[C@H](O)C1; InChIKey WKZWTZTZWGWEGE-IVZWLZJFSA-N

Synonyms: (1R,2R,4S)-1-methyl-4-(prop-1-en-2-yl)cyclohexane-1,2-diol; (1R,2R,4S)-4-isopropenyl-1-methylcyclohexane-1,2-diol; (1R,2R,4S)-Menth-8-ene-1,2-diol; (1S,2S,4R)-menth-8-ene-1,2-diol

KEGG C19082; MetaCyc CPD-10055; ChEBI 50244

Formed in:
- H2O + (4S)-Limonene-1,2-epoxide <=> (1R,2R,4S)-Limonene-1,2-diol (rxn16224, EC 3.3.2.8)
- H2O + 4S-limonene-1-2-epoxides <=> (1R,2R,4S)-Limonene-1,2-diol (rxn25555, EC 3.3.2.8)
Consumed in:
- NAD + (1R,2R,4S)-Limonene-1,2-diol <=> NADH + H+ + (1S,4R)-1-Hydroxy-2-oxolimonene (rxn15866, EC 1.1.1.297)
- NAD + (1R,2R,4S)-Limonene-1,2-diol <=> NADH + H+ + (1R,4S)-1-Hydroxy-2-oxolimonene (rxn16225, EC 1.1.1.297)
- 2,6-dichloroindophenol + (1R,2R,4S)-Limonene-1,2-diol => Reduced 2,6-Dichlorophenolindophenol + (1R,4S)-1-Hydroxy-2-oxolimonene (rxn25553)
- (1R,2R,4S)-Limonene-1,2-diol + a mycofactocinone <=> (1R,4S)-1-Hydroxy-2-oxolimonene + a mycofactocinol (rxn58242)